1'-acetoxychavicol acetate
Mus musculus, Comparative Toxicogenomics Database, MeSH C047948

1'-acetoxychavicol acetate analog results in decreased activity of protein:
- Gsr (PMID 20230805)

Interactions in context:
- 1'-acetoxychavicol acetate analog inhibits the reaction [GSR protein results in increased reduction of Glutathione] (PMID 20230805)

Effects on cell and tissue processes:
- 1'-acetoxychavicol acetate results in increased palmitic acid biosynthetic process, in Serum (PMID 27481192)
